Olfr700 (MGI:MGI:3030534)
Organism: Mus musculus
Type: Gene Ontology causal activity model

Annotated activities:
- Or2ag18 acts causally upstream of or within sensory perception of smell [sequence alignment: PMID 14611657]
- Or2ag18 acts causally upstream of or within G protein-coupled receptor signaling pathway [sequence alignment: PMID 14611657]
- Or2ag18 has olfactory receptor activity [sequence alignment: PMID 14611657]
Other statements:
- Or2ag18 (located in membrane) [sequence alignment: PMID 14611657]